Organism: Escherichia coli K-12
Assembly: Homodimer

Components:
1. sufA (Iron-sulfur cluster assembly protein SufA, UniProt P77667), 2 copies

PDB structures: 2d2a
Evidence: physical interaction evidence used in manual assertion (ECO:0000353); intact:EBI-8795750
References: PMID 19366265, PMID 16298366

Complex: sufA complex
Complex Portal accession: CPX-2142
Also called: sulfur transfer complex SufA

An Fe-S cluster carrier homodimer that accepts the Fe-S cluster from the SufBCD scaffold protein complex (CPX-2123 [complex], EBI-8805910 [transfer interaction]) and transfers it to the target apo-protein. The Fe-S cluster has a [2Fe-2S] conformation when associated with SufA which can transfer its Fe-S cluster to both [2Fe-2S] and [4Fe-4S] apoproteins. It is a component of the sufABCDSE operon, which is activated and required under specific conditions such as oxidative stress and iron limitation.

Properties: A bridging Fe atom or a Fe–S cluster is accommodated in the interface between the two subunits of the homodimer.

Gene Ontology: protein maturation (GO:0051604); iron-sulfur cluster transfer complex (GO:1990230); 2 iron, 2 sulfur cluster binding (GO:0051537)